Automatic matches of the figure's words to Homo sapiens gene names (unchecked): TRADD, TRAF2, FADD
Automatic matches of the figure's words to Mus musculus gene names (unchecked): Tradd, Traf2, Rip, Fadd

Caption: Schematic representation of TNF-α-signaling pathway in CRC. (1) NF-KB: The Binding of TNF-α to TNFR1 facilities the assembly of TNFR1-associated death domain (TRADD) complex containing TRAF2 and RIP, which leads to activation of TAK1 and I kappa B kinase complex (IKK), comprised of two kinases IKKα and IKKβ, and eventually increases nuclear accumulation of NF-kB. (2) AP-1: After binding to TNFR1, TNF-α triggers the phosphorylation of mitogen-activated protein 2 kinases (MAP2Ks) and in turn activates Jun-N-terminal kinase (JNK) and activator protein-1 (AP-1). (3) Cell death: TNF-α causes apoptosis or necrosis through caspase enactment by binding to TRADD complex to FADD. (4) ERK: Enhancement or upregulation of TROP-2 by TNF-α through activating ERK pathway.
Paper: The Role of Inflammatory Mediators in Colorectal Cancer Hepatic Metastasis. Lavanya Goodla, et al. Cells. 2022 Aug;11(15):2313. PMC9367504, F1
Pathway figure: Inflammatory Mediators in Colorectal Cancer Hepatic Metastasis
